Organism: Homo sapiens

Ligands in cell-cell communication lists:
1. PTHLH (Parathyroid hormone-related protein): listed by Qiao 2014

Receptor: BTN1A1
Protein name: Butyrophilin subfamily 1 member A1